Hydroquinidine hydrochloride
KEGG drug D08049
Also called: Idrochinidine (TN); Serecor (TN)

Properties
* Formula: C20H26N2O2. HCl
* Exact mass: 362.1761
* Mol weight: 362.89

Efficacy
* Antiarrhythmic

Class
* Cardiovascular agent
* DG01653  Antiarrhythmics
* DG01652  Class I antiarrhythmic agent
* DG01649  Class Ia antiarrhythmic agent

Classification
* Anatomical Therapeutic Chemical (ATC) classification > C CARDIOVASCULAR SYSTEM > C01 CARDIAC THERAPY > C01B ANTIARRHYTHMICS, CLASS I AND III > C01BA Antiarrhythmics, class Ia > C01BA13 Hydroquinidine
* Drug groups > Cardiovascular agent > DG01653  Antiarrhythmics > DG01652  Class I antiarrhythmic agent > DG01649  Class Ia antiarrhythmic agent > DG01791  Hydroquinidine

Comment
* ATC code: C01BA13
* Chemical structure group: DG01791

Cross-references
* CAS: 1476-98-8
* PubChem: 96024742
* LigandBox: D08049
* J-GLOBAL: J237.533H
